Organism: Chaetomium globosum (strain ATCC 6205 / CBS 148.51 / DSM 1962 / NBRC 6347 / NRRL 1970) (Soil fungus)

Member: Very-long-chain 3-oxoacyl-CoA reductase, gene CHGG_04239, UniProt Q2H1V7, EC 1.1.1.330
  a very-long-chain (3R)-3-hydroxyacyl-CoA + NADP(+) = a very-long-chain 3-oxoacyl-CoA + NADPH + H(+) [RHEA:48680]
  Location: Endoplasmic reticulum membrane; Single-pass membrane protein
  Function: Component of the microsomal membrane bound fatty acid elongation system, which produces the 26-carbon very long-chain fatty acids (VLCFA) from palmitate. Catalyzes the reduction of the 3-ketoacyl-CoA intermediate that is formed in each cycle of fatty acid elongation. VLCFAs serve as precursors for ceramide and sphingolipids.
  Evidence for the pathway: by similarity

Pathway: fatty acid biosynthesis (lipid metabolism) in Chaetomium globosum (strain ATCC 6205 / CBS 148.51 / DSM 1962 / NBRC 6347 / NRRL 1970) (Soil fungus).
